ANK3 (ankyrin 3, node of Ranvier (ankyrin G))
Signalling relations curated in SPIKE. Organism: Homo sapiens.

- Upstream: HNF4A regulates (effect not stated) ANK3 by transcription regulation [Grigo 2008, PMID 18163890]
- Interacts with: MAPK6 (Y2H) [PMID 20936779]; SMAD2 (Y2H) [PMID 15231748]; SMAD3 (Y2H) [PMID 15231748]